EC 5.5.1.28: (-)-kolavenyl diphosphate synthase (BRENDA)

Protein:
- KPS (A0A1S5RW73); Salvia divinorum [Chen 2017]

Natural substrates and products:
- geranylgeranyl diphosphate -> (-)-kolavenyl diphosphate; Salvia divinorum [Chen 2017]

KM:
- 0.0019 mM for geranylgeranyl diphosphate (pH 7.0, 30°C); Salvia divinorum [Chen 2017]

kcat:
- 0.88 s-1 for geranylgeranyl diphosphate (pH 7.0, 30°C); Salvia divinorum [Chen 2017]

kcat/KM:
- 470 mM-1 s-1 for geranylgeranyl diphosphate (pH 7.0, 30°C); Salvia divinorum [Chen 2017]

Function:
- physiological function (enzyme catalyzes the first step of salvinorin A biosynthesis in Salvia divinorum. Transient expression in leaves of Nicotiana benthamiana leads to accumulation of (-)-kolavenol); Salvia divinorum [Chen 2017]

Source tissue:
- leaf (peltate glandular trichome at abaxial surface and vein); Salvia divinorum [Chen 2017]
- stem (peltate glandular trichome at abaxial surface); Salvia divinorum [Chen 2017]

Variants:
- A314V (mutation does not change the product outcome); Salvia divinorum [Chen 2017]
- A314V/F255H (mutation leads to the recovery of the ability to produce (-)-kolavenyl diphosphate of wild-type while retaining the acquired function of forming ent-copalyl diphosphate of mutant F255H); Salvia divinorum [Chen 2017]
- F255H (mutation in direction to copalyl diphosphate synthase, mutant shows a complete switch of product specificity from (-)-kolavenyl diphosphate to ent-copalyl diphosphate); Salvia divinorum [Chen 2017]
- V200I (mutation does not change the product outcome); Salvia divinorum [Chen 2017]

Names used:
- KPS; Salvia divinorum [Chen 2017]

References:
[Chen 2017] Chen, X.; Berim, A.; Dayan, F.E.; Gang, D.R. A (-)-kolavenyl diphosphate synthase catalyzes the first step of salvinorin A biosynthesis in Salvia divinorum (2017), J. Exp. Bot., 68, 1109-1122 .